# Hypoxic-Ischemic Encephalopathy
Organism: Homo sapiens
Source: DisGeNet, disease

Members (5):
- HIF1A, IRAK1, IRAK4, NOS2, VEGFA